Pathway figure: Synthetic Strategies of Pyrimidine-Based Scaffolds as Aurora Kinase and Polo-like Kinase Inhibitors
Paper: Synthetic Strategies of Pyrimidine-Based Scaffolds as Aurora Kinase and Polo-like Kinase Inhibitors. Mrunal Jadhav, et al. Molecules. 2021 Sep;26(17):5170. PMC8434097, F1

Caption: Schematic representation of the pathway induced by AURK and PLK. Both PLK and AURK phosphorylates CDC25 (cell cycle division 25), allowing CDK (cyclin-dependant kinase)/Cyclin B complex activation and thus permitting transition of the cell from the G2 phase to the M phase (mitotic entry). PLK facilitates this process by inhibiting the CDK inhibitor Wee1. Inactivation of PLK or AURK shows a marked delay in both CDK activation and mitotic entry.
